ZBTB7A (zinc finger and BTB domain containing 7A)
Homo sapiens, CollecTRI2

Regulator class: DNA-binding transcription factor
Content: signed links from curated resources and from text mining of abstracts (ExTRI2); counts in brackets are statements of an increase or a decrease

Activated targets (26):
- ITGB7 (integrin subunit beta 7): ExTRI2 (2 up, 0 down); PMID 35354951
- SREBF1 (sterol regulatory element binding transcription factor 1): ExTRI2, GEREDB (2 up, 0 down); PMID 18682402, 31998789
- HRAS (HRas proto-oncogene, GTPase): ExTRI2; PMID 21985851
- RELA (RELA proto-oncogene, NF-kB subunit): ExTRI2 (6 up, 0 down); PMID 23054188, 21771706
- ESR1 (estrogen receptor 1): ExTRI2 (3 up, 0 down); PMID 30265334, 31715186, 22976807
- BCL2L1 (BCL2 like 1): ExTRI2 (6 up, 1 down); PMID 24514149, 36775415, 35474350
- SELE (selectin E): ExTRI2, GEREDB (4 up, 0 down); PMID 15917220
- MAPK11 (mitogen-activated protein kinase 11): ExTRI2, NTNU Curated (2 up, 0 down); PMID 23807508
- MMP14 (matrix metallopeptidase 14): ExTRI2 (4 up, 0 down); PMID 21176152
- ETS1 (ETS proto-oncogene 1, transcription factor): ExTRI2; PMID 24857950
- TNFRSF10B (TNF receptor superfamily member 10b): ExTRI2; PMID 32083004
- PRKDC (protein kinase, DNA-activated, catalytic subunit): ExTRI2; PMID 26446488
- TAT (tyrosine aminotransferase): ExTRI2; PMID 32348807
- BCL2 (BCL2 apoptosis regulator): ExTRI2 (3 up, 1 down); PMID 21771706, 22979990, 30377688
- TSPYL4 (TSPY like 4): ExTRI2; PMID 36153008
- ACVR1 (activin A receptor type 1): ExTRI2; PMID 24047559
- SRSF1 (serine and arginine rich splicing factor 1): ExTRI2; PMID 20923760
- AKT1 (AKT serine/threonine kinase 1): ExTRI2 (3 up, 0 down); PMID 26093985, 23924858, 26081031
- CEBPB (CCAAT enhancer binding protein beta): ExTRI2; PMID 28942243
- TSPYL1 (TSPY like 1): ExTRI2; PMID 36153008
- STRN4 (striatin 4): ExTRI2 (2 up, 0 down); PMID 31205540
- NFKBIA (NFKB inhibitor alpha): ExTRI2 (5 up, 0 down); PMID 23054188
- INS (insulin): ExTRI2; PMID 23911422
- BGLT3 (beta globin locus transcript 3): ExTRI2 (2 up, 0 down); PMID 35806029
- SNAI1 (snail family transcriptional repressor 1): ExTRI2 (2 up, 0 down); PMID 37182800
- FASN (fatty acid synthase): ExTRI2, GEREDB, NTNU Curated (5 up, 0 down); PMID 18682402

Repressed targets (68):
- ADH5 (alcohol dehydrogenase 5 (class III), chi polypeptide): ExTRI2, GEREDB, NTNU Curated (0 up, 4 down); PMID 12004059, 17595526
- AR (androgen receptor): ExTRI2 (0 up, 4 down); PMID 20812024, 31444154
- AXL (AXL receptor tyrosine kinase): ExTRI2; PMID 29764865
- BAK1 (BCL2 antagonist/killer 1): ExTRI2; PMID 26093985
- BAX (BCL2 associated X, apoptosis regulator): ExTRI2; PMID 30377688
- BCL2L11 (BCL2 like 11): ExTRI2, NTNU Curated (0 up, 5 down); PMID 19853566, 22754333
- CASP10 (caspase 10): ExTRI2; PMID 23874836
- CASP8 (caspase 8): ExTRI2 (0 up, 2 down); PMID 26093985, 23874836
- CCNA2 (cyclin A2): ExTRI2, GEREDB (1 up, 5 down); PMID 14701838, 18368381, 19942610
- CDH1 (cadherin 1): ExTRI2 (0 up, 2 down); PMID 24393848
- CDK2 (cyclin dependent kinase 2): ExTRI2, NTNU Curated (0 up, 5 down); PMID 22447046, 14701838
- CDKN1A (cyclin dependent kinase inhibitor 1A): ExTRI2, GEREDB (0 up, 11 down); PMID 19471103, 19244234, 21713761, 37011832, 23658227, 22847180, 28088736
- CDKN2A (cyclin dependent kinase inhibitor 2A): ExTRI2, TRRUST, SIGNOR, GEREDB, NTNU Curated (0 up, 15 down); PMID 17189472, 15662416, 18596985, 19244234, 24382891, 25367850, 20923760, 18550205 and 1 more
- COMP (cartilage oligomeric matrix protein): ExTRI2, NTNU Curated (0 up, 6 down); PMID 17485346, 15337766
- CYP3A4 (cytochrome P450 family 3 subfamily A member 4): ExTRI2; PMID 36153008
- DLL4 (delta like canonical Notch ligand 4): ExTRI2 (0 up, 3 down); PMID 23134786
- DUSP1 (dual specificity phosphatase 1): NTNU Curated; PMID 18460465
- E2F1 (E2F transcription factor 1): ExTRI2 (0 up, 2 down); PMID 31444154
- E2F4 (E2F transcription factor 4): ExTRI2, NTNU Curated (0 up, 9 down); PMID 22447046, 18368381
- ELK1 (ETS transcription factor ELK1): ExTRI2; PMID 29764865
- ELN (elastin): ExTRI2; PMID 11691585
- EPB41L5 (erythrocyte membrane protein band 4.1 like 5): ExTRI2 (0 up, 3 down); PMID 36596853
- FADD (Fas associated via death domain): ExTRI2; PMID 23874836
- FAS (Fas cell surface death receptor): ExTRI2; PMID 32083004, 26093985
- FN1 (fibronectin 1): ExTRI2; PMID 11691585
- FOS (Fos proto-oncogene, AP-1 transcription factor subunit): ExTRI2, TRRUST, GEREDB (0 up, 3 down); PMID 17189472, 12750370
- GAS5 (growth arrest specific 5): ExTRI2 (0 up, 2 down); PMID 30753838
- H19 (H19 imprinted maternally expressed transcript): ExTRI2, NTNU Curated (0 up, 2 down); PMID 23727861
- HBB (hemoglobin subunit beta): ExTRI2 (0 up, 2 down); PMID 30427207
- HBG1 (hemoglobin subunit gamma 1): ExTRI2 (1 up, 8 down); PMID 35928006, 34403853, 30355263, 30427207, 26816381, 35806029, 37924864, 29193029
- HIC1 (HIC ZBTB transcriptional repressor 1): ExTRI2 (0 up, 3 down); PMID 35501800
- HK2 (hexokinase 2): ExTRI2; PMID 37066523
- IL23A (interleukin 23 subunit alpha): ExTRI2; PMID 20923760
- IL24 (interleukin 24): ExTRI2; PMID 28942243
- KHDRBS1 (KH RNA binding domain containing, signal transduction associated 1): ExTRI2 (0 up, 4 down); PMID 36775415, 35474350
- KLHL20 (kelch like family member 20): ExTRI2; PMID 37011832
- LDHA (lactate dehydrogenase A): ExTRI2; PMID 37066523
- LINC00473 (long independently transcribed non-coding RNA 473): ExTRI2 (0 up, 2 down); PMID 28942243
- MCAM (melanoma cell adhesion molecule): ExTRI2 (0 up, 3 down); PMID 25995384
- MCM3 (minichromosome maintenance complex component 3): ExTRI2; PMID 24261083
- MCM5 (minichromosome maintenance complex component 5): ExTRI2; PMID 24261083
- MCM6 (minichromosome maintenance complex component 6): ExTRI2; PMID 24261083
- MCM7 (minichromosome maintenance complex component 7): ExTRI2; PMID 24261083
- MDM2 (MDM2 proto-oncogene): ExTRI2; PMID 19244234
- MEF2D (myocyte enhancer factor 2D): ExTRI2 (4 up, 2 down); PMID 26797719, 26164003
- MIA (MIA SH3 domain containing): ExTRI2, NTNU Curated (0 up, 2 down); PMID 23727861
- MIR125A (microRNA 125a): ExTRI2 (0 up, 2 down); PMID 32410140
- MIR28 (microRNA 28): ExTRI2 (0 up, 2 down); PMID 20923760
- MIR30C1 (microRNA 30c-1): ExTRI2; PMID 33051436
- MIR3692 (microRNA 3692): ExTRI2; PMID 34869045
- MIR505 (microRNA 505): ExTRI2 (1 up, 1 down); PMID 20923760
- MUL1 (mitochondrial E3 ubiquitin protein ligase 1): ExTRI2; PMID 37011832
- MYC (MYC proto-oncogene, bHLH transcription factor): ExTRI2, TRRUST, GEREDB (0 up, 3 down); PMID 17189472, 12750370
- NFATC1 (nuclear factor of activated T cells 1): ExTRI2; PMID 35434449, 22308398
- NR1I2 (nuclear receptor subfamily 1 group I member 2): ExTRI2 (2 up, 1 down); PMID 33051436
- PFKP (phosphofructokinase, platelet): ExTRI2, TRRUST, DoRothEA_A (0 up, 3 down); PMID 25184678
- PKM (pyruvate kinase M1/2): ExTRI2, TRRUST (0 up, 2 down); PMID 25184678
- RARA (retinoic acid receptor alpha): ExTRI2 (0 up, 4 down); PMID 27648628
- RB1 (RB transcriptional corepressor 1): ExTRI2, GEREDB (0 up, 6 down); PMID 18801742
- RBL1 (RB transcriptional corepressor like 1): ExTRI2 (1 up, 1 down); PMID 19942610, 14701838
- SLC16A3 (solute carrier family 16 member 3): ExTRI2 (0 up, 4 down); PMID 31271899
- SLC2A3 (solute carrier family 2 member 3): ExTRI2; PMID 25184678
- SMAD2 (SMAD family member 2): ExTRI2; PMID 34989006
- SMAD4 (SMAD family member 4): ExTRI2 (1 up, 2 down); PMID 30941230
- SPRY1 (sprouty RTK signaling antagonist 1): NTNU Curated (0 up, 2 down); PMID 23355454
- TGFB1 (transforming growth factor beta 1): ExTRI2 (0 up, 2 down); PMID 28789356, 24819318
- TP53 (tumor protein p53): ExTRI2 (0 up, 12 down); PMID 28849590, 26069677, 27468473, 21713761, 32083004, 23874836, 22847180, 19244234 and 2 more
- TRIM25 (tripartite motif containing 25): ExTRI2; PMID 31715186

Targets with no sign in the literature, given a negative sign by the database's default rules (15):
- ALOX5 (arachidonate 5-lipoxygenase): ExTRI2; PMID 32096311
- ATF2 (activating transcription factor 2): ExTRI2; PMID 23807508
- CD82 (CD82 molecule): ExTRI2; PMID 33891491
- CTNNB1 (catenin beta 1): ExTRI2; PMID 21985851
- DCTN6 (dynactin subunit 6): ExTRI2; PMID 21713761
- DUSP18 (dual specificity phosphatase 18): ExTRI2; PMID 26503224
- EGR1 (early growth response 1): ExTRI2; PMID 10477728
- EIF4G2 (eukaryotic translation initiation factor 4 gamma 2): ExTRI2; PMID 28849590
- HES5 (hes family bHLH transcription factor 5): ExTRI2; PMID 28556945
- HIF1A (hypoxia inducible factor 1 subunit alpha): ExTRI2; PMID 31271899
- KLF10 (KLF transcription factor 10): ExTRI2; PMID 36878898
- NPEPPS (aminopeptidase puromycin sensitive): ExTRI2; PMID 20812024
- SP1 (Sp1 transcription factor): ExTRI2; PMID 30941230
- SPP1 (secreted phosphoprotein 1): ExTRI2; PMID 30417409
- TNFRSF10A (TNF receptor superfamily member 10a): ExTRI2; PMID 32083004
